Low RNA Polymerase III activity results in up regulation of HXT2 glucose transporter independently of glucose signaling and despite changing environment
Low RNA Polymerase III activity results in up regulation of HXT2 glucose transporter independently of glucose signaling and despite changing environment. Malgorzata Adamczyk, et al. PLoS One. 2017;12(9):e0185516. PMC5621690, F1

Transcription of the HXT2 gene is repressed by the Rgt1/Ssn6-Tup1 complex in the absence of glucose and under non-fermentable growth conditions (A). Rgt1 recruits Ssn6-Tup1 in a Mth1-dependent manner to form the repressor complex. Mth1 protein prevents Rgt1 phosphorylation by PKA kinase. Snf1 kinase is activated under these conditions []. Snf1 kinase phosphorylates and regulates the Mig1 interaction with DNA and Ssn6-Tup1. See the text for further details. LEGEND: Fps1- glycerol transporter/exporter, Stl1 –glycerol transporter [], Gut1- glycerol kinase converts glycerol to glycerol-3-phophate. (B) Under high-glucose conditions, the HXT2 gene is repressed by the Snf1-Mig1 pathway. Mig1 is dephosphorylated and recruits Ssn6-Tup1 to mediate the repression. Snf1 induces the repression of MTH1 gene expression. Glucose binding generates a signal that leads to proteasomal degradation of Mth1 via the Snf3/Rgt2-Rgt1 (SRR) pathway, which causes Rgt1 phosphorylation by PKA. See the text for further details. LEGEND: Yck1, 2 casein kinases, Std1- SCFGrr1 complex, Hxk2- glucose hexokinase, Reg1-Glc7- phosphatase complex. The diagrams are presented in SBGN format using CellDesigner™ 4.4 software.
